# High-throughput cluster 181
Organism: Saccharomyces cerevisiae S288C
Source: YHTP2008, clusters from affinity purification and mass spectrometry

Subunits:
1. PMA1
2. POR1
3. YAR010C